Organism: Homo sapiens

Receptors in cell-cell communication lists:
- PLAUR (Urokinase plasminogen activator surface receptor): listed by Cellinker (via LIANA)

Ligand: PLGRKT
Protein name: Plasminogen receptor (KT)